Text mining of the figure suggests these Homo sapiens genes: RAC1, RHOA, ECT2, VAV3, RHO, ARHGEF7, PAK2, PAK1

Caption: Rac and RhoA signaling pathways during cytokinesis. Components of the Rac pathway revealed by are shown in yellow. mDia, mammalian diaphanous; MyoGEF, myosin-interacting guanine nucleotide exchange factor.
Paper: Stuck in the middle: Rac, adhesion, and cytokinesis. Tim Davies, et al. J Cell Biol. 2012 Sep 3;198(5):769-771. PMC3432767, Figure 1
Pathway figure: Rac and RhoA signaling pathways during cytokinesis
